Organism: Homo sapiens

Steps in order:

1. Conformation change in hemagglutinin freeing the fusion peptide of HA2
The low pH of the endosome causes the viral HA (hemagglutinin) to undergo a structural change which frees the fusion peptide of its HA2 subunit.
Equation: Influenza A Viral Particle => Influenza A Viral Particle With A Fusion Competent HA2
Compartment: endosome lumen
Where:
  Influenza A Viral Particle = complex of 3000 M1, Ribonucleoprotein (RNP) Complex, Influenza A Viral Envelope, 165 NEP/NS2
  Ribonucleoprotein (RNP) Complex = complex of 45 PB1, Genomic RNA Segment 3 (Unknown), Genomic RNA Segment 6 (Unknown), 1000 NP, Genomic RNA Segment 7 (Unknown), Genomic RNA Segment 2 (Unknown), Genomic RNA Segment 5 (Unknown), 45 PB2, Genomic RNA Segment 4 (Unknown), Genomic RNA Segment 1 (Unknown), Genomic RNA Segment 8 (NS), 45 PA
  Influenza A Viral Envelope = complex of 60 palmitylated M2 Tetramer, 500 Cleaved Trimeric palmitylated HA, Host Derived Lipid Bilayer Membrane Rich In Sphingolipids And Cholesterol, 100 Gycosylated NA Tetramer
  palmitylated M2 Tetramer = complex of 4 M2
  Cleaved Trimeric palmitylated HA = complex of 3 HA2, 3 HA1
  Gycosylated NA Tetramer = complex of 4 NA
  Influenza A Viral Particle With A Fusion Competent HA2 = complex of 3000 M1, Ribonucleoprotein (RNP) Complex, 165 NEP/NS2, Influenza A Viral Envelope with a fusion competent HA2
  Influenza A Viral Envelope with a fusion competent HA2 = complex of 60 palmitylated M2 Tetramer, Host Derived Lipid Bilayer Membrane Rich In Sphingolipids And Cholesterol, 100 Gycosylated NA Tetramer, 500 Fusion Competent Cleaved Trimeric palmitylated HA
  Fusion Competent Cleaved Trimeric palmitylated HA = complex of 3 HA2, 3 HA1
PMID: 11208147, 3663665
Follows, from another pathway: Clathrin-Mediated Pit Formation And Endocytosis Of The Influenza Virion
Next: step 2

2. Fusion of the influenza virion HA2 protein transmembrane domain to the host cell endosome membrane
The fusion peptide of its HA2 subunit interacts with the endosome membrane. The transmembrane domain of the HA2 is inserted into the viral membrane and the fusion peptide is inserted into the endosomal membrane. In the acidic pH structure of HA the two ends of the HA complex are in juxtaposition.
Equation: Influenza A Viral Particle With A Fusion Competent HA2 [endosome lumen] => Influenza A Viral Particle Docked At The Endocytic Vesicle Membrane [endocytic vesicle membrane]
Where:
  Influenza A Viral Particle Docked At The Endocytic Vesicle Membrane = complex of 3000 M1, Ribonucleoprotein (RNP) Complex, Influenza A Viral Envelope With An Inter-Membrane Spanning HA2, 165 NEP/NS2
  Influenza A Viral Envelope With An Inter-Membrane Spanning HA2 = complex of 60 palmitylated M2 Tetramer, 500 Membrane Spanning Cleaved Trimeric palmitylated HA, Host Derived Lipid Bilayer Membrane Rich In Sphingolipids And Cholesterol, 100 Gycosylated NA Tetramer
  Membrane Spanning Cleaved Trimeric palmitylated HA = complex of 3 Inter-Membrane Spanning HA2, 3 HA1
PMID: 11208147
Next: step 3

3. Concerted hemagglutinin pore formation
The concerted structural change of several hemagglutinin molecules opens a pore through which the viral RNP will be able to pass into the host cell cytosol.
Equation: Influenza A Viral Particle Docked At The Endocytic Vesicle Membrane => Influenza A Viral Particle Docked At The Endocytic Vesicle Membrane With An Open Pore
Compartment: endocytic vesicle membrane
Where:
  Influenza A Viral Particle Docked At The Endocytic Vesicle Membrane With An Open Pore = complex of 3000 M1, Ribonucleoprotein (RNP) Complex, Influenza A Viral Envelope Fused With The Endocytic Vesicle Membrane By An Inter-Membrane Spanning HA2, 165 NEP/NS2
  Influenza A Viral Envelope Fused With The Endocytic Vesicle Membrane By An Inter-Membrane Spanning HA2 = complex of 60 palmitylated M2 Tetramer, 500 Membrane Spanning Cleaved Trimeric palmitylated HA, Host Derived Lipid Bilayer Membrane Rich In Sphingolipids And Cholesterol, 100 Gycosylated NA Tetramer
PMID: 11208147, 3663665
Leads on, in another pathway, to: Virion-associated M2 protein mediated ion infusion

Participating genes (0): 
Influenza A virus (A/Puerto Rico/8/1934(H1N1)) genes: HA, M, NA, NP, NS, PA, PB1, PB2
Influenza A virus genes: NS, Unknown

Name of the pathway: Fusion of the Influenza Virion to the Host Cell Endosome
Reactome R-HSA-168288; GO: fusion of virus membrane with host plasma membrane (GO:0019064)

Parent pathway: Fusion and Uncoating of the Influenza Virion

After the virus binds to the target cell surface and is endocytosed, the low pH of the endosome causes the viral HA (hemagglutinin) to undergo a structural change which frees the fusion peptide of its HA2 subunit allowing it to interact with the endosome membrane. The transmembrane domain of the HA2 (inserted into the viral membrane) and the fusion peptide (inserted into the endosomal membrane) are in juxtaposition in the acidic pH structure of HA. The concerted structural change of several hemagglutinin molecules then opens a pore through which the viral RNP will be able to pass into the host cell cytosol.
PMID: 3663665, 15609499, 2500008